tRNA carboxymethyluridine synthase
EC 2.3.1.311
Class: Transferases > Acyltransferases > Transferring groups other than aminoacyl groups
Systematic name: acetyl-CoA:tRNA uridine carboxymethyltransferase
Also called: elongator complex; ELP3

Reaction
acetyl-CoA + uridine34 in tRNA + S-adenosyl-L-methionine + H2O = CoA + 5-(carboxymethyl)uridine34 in tRNA + L-methionine + 5'-deoxyadenosine

Substrates
acetyl-CoA; uridine34 in tRNA; S-adenosyl-L-methionine; H2O

Products
CoA; 5-(carboxymethyl)uridine34 in tRNA; L-methionine; 5'-deoxyadenosine

Comment
The enzyme, found in eukaryotes, most archaea, and some bacteria, catalyses the first step in modification of the wobble uridine base of certain tRNAs. In eukaryotes the enzyme is a complex of six conserved subunits, with ELP3 being the catalytic subunit. In archaea and bacteria the enzyme consists of a single subunit, homologous to ELP3. The enzyme contains an [4Fe-4S] cluster and uses radical chemistry. A 5'-deoxyadenosyl radical generated in the radical AdoMet (SAM) domain attacks the acetyl-CoA donor, activating its methyl group, which forms a C-C bond with C5 of the uridine moiety.

Orthologs
elongator complex protein 3 (tRNA carboxymethyluridine synthase) (ELP3, KAT9, K07739): human ELP3; budding yeast ELP3; Arabidopsis ELO3

History
EC 2.3.1.311 created 2022

References
Paraskevopoulou C et al. The Elongator subunit Elp3 contains a Fe4S4 cluster and binds S-adenosylmethionine. Mol Microbiol 59:795-806 (2006) PMID:16420352
Selvadurai K et al. Archaeal Elp3 catalyzes tRNA wobble uridine modification at C5 via a radical mechanism. Nat Chem Biol 10:810-2 (2014) PMID:25151136
Lin TY et al. The Elongator subunit Elp3 is a non-canonical tRNA acetyltransferase. Nat Commun 10:625 (2019) PMID:30733442
